Relations of Homo sapiens OR2L3 in Comparative Toxicogenomics Database, through Pathway Commons
Gene-to-gene relations here were derived automatically, often by joining two papers through a shared chemical. They need not mean that one gene acts on the other.

OR2L3 is affected by Arsenic [PMID 25304211]; CGP 52608 [PMID 28238834]; mancozeb [PMID 33396126]; niclosamide [PMID 36318118].
OR2L3 is in a complex with RORA.